1-deoxy-D-xylulose 5-phosphate biosynthesis in Leptospira borgpetersenii serovar Hardjo-bovis (strain L550)

Class: Metabolic intermediate biosynthesis

Sub-pathway: 1-deoxy-D-xylulose 5-phosphate from D-glyceraldehyde 3-phosphate and pyruvate
Step 1 of 1: 1-deoxy-D-xylulose-5-phosphate synthase, gene dxs (LBL_0932), UniProt Q053M2, EC 2.2.1.7
  D-glyceraldehyde 3-phosphate + pyruvate + H(+) = 1-deoxy-D-xylulose 5-phosphate + CO2 [RHEA:12605]
  Cofactors: Mg(2+), thiamine diphosphate
  Function: Catalyzes the acyloin condensation reaction between C atoms 2 and 3 of pyruvate and glyceraldehyde 3-phosphate to yield 1-deoxy-D-xylulose-5-phosphate (DXP).
  Evidence for the pathway: by sequence model
